mimosine biosynthesis

Organisms with evidence: not recorded in this copy
Source: MetaCyc

Reactions in order:
1. O-acetyl-L-serine + 3,4-dihydroxypyridin => L-mimosine + 2 H+ + acetate (EC 2.5.1.52; RXN-7461)
   enzyme: mimosine synthase, gene not recorded; cofactors: pyridoxal 5'-phosphate; inhibited by hydroxylamine, pyridoxal 5'-phosphate, sodium tetrahydridoborate

Identifier: PWY-4985
Pathway class: Non-Protein Amino Acid Biosynthesis
Expected taxonomic range: Fabaceae
Expected taxonomic range: Fabaceae
